# PRNP scrapie conformation
KEGG variant 5621v1, Homo sapiens
Type: 
Gene: PRNP  major prion protein preproprotein Prp precursor isoform precursor

## Variations
* mutations; OmimVar: 176640
* infectious origin
* sporadic manifestation

## Networks
* Prion disease (nt06465)
* Pathways of neurodegeneration (nt06466)
* Unfolded protein response (nt06534)

## Diseases
* Prion disease (H00061)

## References
* Chiesa R and Harris DA. Prion diseases: what is the neurotoxic molecule? Neurobiol Dis 8:743-63 (2001) doi:10.1006/nbdi.2001.0433
* Collinge J. Prion diseases of humans and animals: their causes and molecular basis. Annu Rev Neurosci 24:519-50 (2001) doi:10.1146/annurev.neuro.24.1.519
* Bagyinszky E et al. Characterization of mutations in PRNP (prion) gene and their possible roles in neurodegenerative diseases. Neuropsychiatr Dis Treat 14:2067-2085 (2018) doi:10.2147/NDT.S165445
